Candidate Homo sapiens genes, from OCR of the figure and alias matching: LDLR, VLDLR, 107966124, APOE, ABCA1

Caption: Schematic representation of hypothesized cholesterol/phospholipid recycling mechanisms in the injured CNS. Degenerating terminals are initially internalized and degraded by surrounding astrocytes. Inside astrocytes, free cholesterol (FC) is used for the assembly of an apoE/cholesterol/lipoprotein complex via the ABCA1 (1) or converted into cholesterol esters (CE) for storage purposes. The newly formed apoE/cholesterol/lipoprotein complexes are then directed (a) toward the circulation presumably through the ependymal cells surrounding the ventricles and/or (b) to specific brain cells requiring lipids. ApoE complexes are apparently internalized by the neuronal LDLR pathway (2) and cholesterol is released for dendritic proliferation and/or synaptogenesis (4). Within neurons, this free cholesterol can also be stored as CE and serves as a lipid pool for eventual needs or be hydroxylated and excreted for elimination (7). As a consequence of the internalization process, cholesterol synthesis in neurons (via the HMGCoAR Pathway) becomes progressively repressed (5). ABCA1/G1: ATP-binding cassette transporter A1/G1; APOER2: ApoE Receptor 2; BBB: Blood–Brain Barrier; E: ApoE; FC: free cholesterol; HDL: high-density lipoprotein; PL: Phospholipids; J: ApoJ; LDLR: low-density lipoprotein receptor; LRP: LDLR-related protein; and VLDLR: very low-density lipoprotein receptor.
Paper: Differential regulation of ABCA1 and ABCG1 gene expressions in the remodeling mouse hippocampus after entorhinal cortex lesion and liver-X receptor agonist treatment. Stéphanie Bélanger Jasmin, et al. Brain Res. ;1562:39-51. PMC5138061, F1
Pathway figure: Schematic representation of hypothesized cholesterol/phospholipid recycling mechanisms in the injured CNS
